Curated chemical-gene interactions, Comparative Toxicogenomics Database (part 1 of 3)
Organism: Rattus norvegicus

The compound results in increased expression of mRNA:
- Aqp4, Arfip1, Arl4d, Cacna1c, Cacna1e, Fgfr3, Gria2, Htr1a, Htr2a, Itpr2, Kcnab1, Kcnq4, Kctd9, Mapk6, Mapk8, Npy1r, Nr2f1, Oprl1, P2rx7, P2ry1, P2ry13, Pak2, Prkci, Ptger2, Rab15, Rab39a, Rab5a, Rap1b, Rasa2, Rasa3, Rhoq, Ryr1, Stk17b, Tgfbr1, Tnfsf4 (PMID 23537331)
- Cdh17, Dpp4, Fbxl2, Sat1, Ubc (PMID 12163651)
- Adm2, Calcrl, Ramp2, Ramp3 (PMID 21808981)
- Ccl2, Il1r1, Muc17, Muc2 (PMID 17449585)
- Arrb1, Bcl2, Oprd1 (PMID 24637189)
- Il1rn, Muc4, Tff3 (PMID 15867298)
- Ptges, Ptgir, Ptgis (PMID 25526689)
- Bak1, Bax (PMID 15502641)
- Casp3, Cycs (PMID 24831514)
- Crhr1, Fos (PMID 15178552)
- Defb2, Il6 (PMID 19998380)
- Havcr1, Vnn1 (PMID 23307618)
- Icam1, Vcam1 (PMID 30503585)
- Kitlg, Ngf (PMID 17385238)
- Mmp1, Timp1 (PMID 18837084)
- Crh (PMID 11668029)
- Ctnnb1 (PMID 26165751)
- CXCL8 (PMID 22410118)
- Hmox1 (PMID 25469038)
- Hrh4 (PMID 24561612)
- Hsd11b1 (PMID 21513799)
- Ifng (PMID 16782535)
- Il10 (PMID 35290143)
- Il12b (PMID 16867261)
- Il1b (PMID 15604057)
- Nod2 (PMID 16891783)
- Nos2 (PMID 11504810)
- Pcna (PMID 19234664)
- Ptgs2 (PMID 11137876)
- Rela (PMID 21070844)
- Tnf (PMID 12717850)
- Trpv1 (PMID 17698068)
- Vegfa (PMID 21893697)

The compound results in decreased expression of mRNA:
- Camk2b, Ccn4, Cd3g, Fgf17, Fxyd5, Ifng, Insl3, Kcnj4, Map3k6, Rab10, Rasd2, Trpc3, Usp8 (PMID 23537331)
- Actb, Cab39, Dcp2, Eef1a1, Eif4a2, Odc1, Tmem245, UGT1A6 (PMID 12163651)
- Abcb11, Abcc2, Slc10a1, Slco1a1, Slco1a4, Slco1b2 (PMID 12044520)
- Cat, Got1, Got2 (PMID 30503585)
- Cldn2, Ocln, Tjp1 (PMID 35290143)
- Gpx2, Gsr, Gstt1 (PMID 31669340)
- Il4, Pparg (PMID 16782535)
- Muc2, Tlr4 (PMID 19998380)
- Ptger4, Ptgs1 (PMID 25526689)
- Atp2a2 (PMID 17131044)
- Bcl2 (PMID 15502641)
- Calcb (PMID 21808981)
- Crh (PMID 11959675)
- Il10 (PMID 15604057)
- Muc17 (PMID 17375077)
- Nfe2l2 (PMID 31428839)
- Trpv1 (PMID 21849664)

The compound results in increased expression of protein:
- Becn1, Capn1, Cycs, Hspa5 (PMID 30503585)
- Casp3, Ctnnb1, Gsk3b, Nfkb1 (PMID 26165751)
- Ager, Hmgb1, Sqstm1 (PMID 33412153)
- Arrb1, Bcl2, Oprd1 (PMID 24637189)
- CXCL8, Il6, Pecam1 (PMID 22410118)
- Il18, Nlrp3, Trip4 (PMID 30365937)
- Bax, Il17a (PMID 31428839)
- Cacna1c, Cacna1e (PMID 23537331)
- Cort, Pomc (PMID 11959675)
- Icam1, Vcam1 (PMID 22029500)
- Mmp1, Timp1 (PMID 18837084)
- Myd88, Tlr4 (PMID 19002562)
- Hmox1 (PMID 25469038)
- Ifng (PMID 16867261)
- Igf1 (PMID 24782617)
- Il10 (PMID 24831514)
- Il1b (PMID 20868668)
- Mpo (PMID 17991707)
- Nos2 (PMID 10845656)
- Pcna (PMID 19234664)
- Ptgs2 (PMID 11137876)
- Rela (PMID 16474422)
- Tlr9 (PMID 35290143)
- Tnf (PMID 12717850)
- Trpv1 (PMID 17698068)
- Vnn1 (PMID 23307618)

The compound results in decreased expression of protein:
- Abcb11, Abcc2, Slc10a1, Slco1a1, Slco1a4 (PMID 12044520)
- Cldn2, Ocln, Tjp1 (PMID 35290143)
- Atp2a2 (PMID 17131044)
- Bcl2 (PMID 31428839)
- Hmox1 (PMID 33412153)
- Il10 (PMID 25727887)
- Il4 (PMID 16867261)
- Nfkbia (PMID 30365937)
- Pparg (PMID 16782535)
- Sirt1 (PMID 24782617)
- Socs3 (PMID 33522063)

The compound results in increased expression of:
- Mpo, Ptgs2, Tnf (PMID 24316276)
- Myd88, Tlr2, Tlr4 (PMID 16891783)
- Il6 (PMID 18079364)

The compound results in increased secretion of protein:
- Alb, Ccl2, Havcr1, Naglu (PMID 23307618)
- Tnf (PMID 17449585)

The compound results in increased phosphorylation of protein:
- Mtor, Rela (PMID 33412153)
- Jak2 (PMID 33522063)
- Stat3 (PMID 30365937)

The compound results in increased activity of protein:
- Alpi (PMID 15867298)
- Mpo (PMID 10845656)
- Nos2 (PMID 31428839)

The compound results in increased expression of protein modified form:
- Casp1, Casp3, Casp9 (PMID 30503585)

The compound results in decreased secretion of protein:
- Il10, Il4 (PMID 25729217)

The compound results in increased cleavage of protein:
- Casp12 (PMID 30503585)

The compound results in decreased expression of protein modified form:
- Casp8 (PMID 30503585)

The compound results in decreased activity of protein:
- Gsr (PMID 31669340)

The compound affects the expression of mRNA:
- Hpgd (PMID 25526689)

The compound results in decreased expression of:
- Il10 (PMID 24316276)

The compound results in increased lipidation of protein:
- Map1lc3b (PMID 30503585)

The compound affects the expression of protein:
- Nfe2l2 (PMID 33412153)

The compound results in increased degradation of protein:
- Nfkbia (PMID 15793857)

The compound affects the localization of protein:
- Rela (PMID 22410118)

Interactions in context:
- cinnamaldehyde inhibits the reaction [the compound results in increased expression of AGER protein] (PMID 33522063)
- dapagliflozin inhibits the reaction [the compound results in increased expression of AGER protein] (PMID 33412153)
- hesperetin inhibits the reaction [the compound results in increased expression of AGER protein] (PMID 33522063)
- Mesalamine inhibits the reaction [the compound results in increased expression of AGER protein] (PMID 33412153)
- Sulfasalazine inhibits the reaction [the compound results in increased activity of ALPI protein] (PMID 15867298)
- Mesalamine inhibits the reaction [the compound results in increased expression of ARRB1 mRNA] (PMID 24637189)
- Mesalamine inhibits the reaction [the compound results in increased expression of ARRB1 protein] (PMID 24637189)
- qingre zaoshi liangxue fang inhibits the reaction [the compound results in increased expression of ARRB1 mRNA] (PMID 24637189)
- qingre zaoshi liangxue fang inhibits the reaction [the compound results in increased expression of ARRB1 protein] (PMID 24637189)
- Losartan inhibits the reaction [the compound results in increased expression of BAK1 mRNA] (PMID 15502641)
- dapagliflozin promotes the reaction [the compound results in increased expression of BAX protein] (PMID 33412153)
- Losartan inhibits the reaction [the compound results in increased expression of BAX mRNA] (PMID 15502641)
- Methylene Blue inhibits the reaction [the compound results in increased expression of BAX protein] (PMID 31428839)
- Sulfasalazine inhibits the reaction [the compound results in increased expression of BAX protein] (PMID 31428839)
- Telmisartan inhibits the reaction [the compound results in increased expression of BAX mRNA] (PMID 24831514)
- dapagliflozin inhibits the reaction [the compound results in decreased expression of BCL2 protein] (PMID 33412153)
- Losartan promotes the reaction [the compound results in decreased expression of BCL2 mRNA] (PMID 15502641)
- Mesalamine inhibits the reaction [the compound results in decreased expression of BCL2 protein] (PMID 33412153)
- Mesalamine inhibits the reaction [the compound results in increased expression of BCL2 mRNA] (PMID 24637189)
- Mesalamine inhibits the reaction [the compound results in increased expression of BCL2 protein] (PMID 24637189)
- Methylene Blue inhibits the reaction [the compound results in decreased expression of BCL2 protein] (PMID 31428839)
- qingre zaoshi liangxue fang inhibits the reaction [the compound results in increased expression of BCL2 mRNA] (PMID 24637189)
- qingre zaoshi liangxue fang inhibits the reaction [the compound results in increased expression of BCL2 protein] (PMID 24637189)
- Sulfasalazine inhibits the reaction [the compound results in decreased expression of BCL2 protein] (PMID 31428839)
- Telmisartan inhibits the reaction [the compound results in decreased expression of BCL2 mRNA] (PMID 24831514)
- dapagliflozin promotes the reaction [the compound results in increased expression of BECN1 protein] (PMID 33412153)
- Hydroxamic Acids analog promotes the reaction [the compound results in increased expression of BECN1 protein] (PMID 30503585)
- Sulfur Dioxide inhibits the reaction [the compound results in increased expression of BECN1 protein] (PMID 30503585)
- Sulfur Dioxide inhibits the reaction [the compound results in increased expression of CAPN1 protein] (PMID 30503585)
- bergenin inhibits the reaction [the compound results in increased expression of and results in increased cleavage of CASP1 protein] (PMID 30365937)
- Sulfur Dioxide inhibits the reaction [the compound results in increased expression of CASP1 protein modified form] (PMID 30503585)
- the compound results in increased expression of and results in increased cleavage of CASP1 protein (PMID 30365937)
- Hydroxamic Acids analog promotes the reaction [the compound results in increased expression of CASP12 protein modified form] (PMID 30503585)
- Sulfur Dioxide inhibits the reaction [the compound results in increased cleavage of CASP12 protein] (PMID 30503585)
- dapagliflozin inhibits the reaction [the compound results in increased activity of and results in increased cleavage of CASP3 protein] (PMID 33412153)
- geraniol inhibits the reaction [the compound results in increased expression of CASP3 protein] (PMID 26165751)
- Mesalamine inhibits the reaction [the compound results in increased activity of and results in increased cleavage of CASP3 protein] (PMID 33412153)
- Sulfasalazine inhibits the reaction [the compound results in increased expression of CASP3 protein] (PMID 26165751)
- Sulfur Dioxide inhibits the reaction [the compound results in increased expression of CASP3 protein modified form] (PMID 30503585)
- Telmisartan inhibits the reaction [the compound results in increased expression of and results in increased activity of CASP3 protein] (PMID 24831514)
- Telmisartan inhibits the reaction [the compound results in increased expression of CASP3 mRNA] (PMID 24831514)
- the compound results in increased activity of and results in increased cleavage of CASP3 protein (PMID 33412153)
- the compound results in increased expression of and results in increased activity of CASP3 protein (PMID 24831514)
- bergenin inhibits the reaction [the compound results in increased expression of and results in increased cleavage of CASP4 protein] (PMID 30365937)
- the compound results in increased expression of and results in increased cleavage of CASP4 protein (PMID 30365937)
- Sulfur Dioxide inhibits the reaction [the compound results in decreased expression of CASP8 protein modified form] (PMID 30503585)
- Hydroxamic Acids analog promotes the reaction [the compound results in increased expression of CASP9 protein modified form] (PMID 30503585)
- Sulfur Dioxide inhibits the reaction [the compound results in increased expression of CASP9 protein modified form] (PMID 30503585)
- Sulfur Dioxide inhibits the reaction [the compound results in decreased expression of CAT mRNA] (PMID 30503585)
- Active Hexose Correlated Compound inhibits the reaction [the compound results in increased expression of CCL2 mRNA] (PMID 17449585)
- Hydroxamic Acids analog promotes the reaction [the compound results in increased expression of CCL2 mRNA] (PMID 30503585)
- Sulfasalazine inhibits the reaction [the compound results in increased expression of CCL2 mRNA] (PMID 17449585)
- Sulfur Dioxide inhibits the reaction [the compound results in increased expression of CCL2 mRNA] (PMID 30503585)
- oxymatrine inhibits the reaction [the compound results in decreased expression of CLDN2 mRNA] (PMID 35290143)
- oxymatrine inhibits the reaction [the compound results in decreased expression of CLDN2 protein] (PMID 35290143)
- Sulfasalazine inhibits the reaction [the compound results in decreased expression of CLDN2 mRNA] (PMID 35290143)
- Sulfasalazine inhibits the reaction [the compound results in decreased expression of CLDN2 protein] (PMID 35290143)
- geraniol inhibits the reaction [the compound results in increased expression of CTNNB1 mRNA] (PMID 26165751)
- geraniol inhibits the reaction [the compound results in increased expression of CTNNB1 protein] (PMID 26165751)
- Sulfasalazine inhibits the reaction [the compound results in increased expression of CTNNB1 mRNA] (PMID 26165751)
- Sulfasalazine inhibits the reaction [the compound results in increased expression of CTNNB1 protein] (PMID 26165751)
- Chalcones inhibits the reaction [the compound results in increased expression of CXCL8 mRNA] (PMID 22410118)
- the compound inhibits the reaction [the compound results in increased expression of CXCL8 protein] (PMID 22410118)
- Sulfur Dioxide inhibits the reaction [the compound results in increased expression of CYCS protein] (PMID 30503585)
- Telmisartan inhibits the reaction [the compound results in increased expression of CYCS mRNA] (PMID 24831514)
- the compound results in decreased activity of and results in decreased expression of CYP1A2 protein (PMID 18079364)
- gadolinium chloride inhibits the reaction [the compound results in decreased activity of and results in decreased expression of CYP2C11 protein] (PMID 18079364)
- Polymyxin B inhibits the reaction [the compound results in decreased activity of and results in decreased expression of CYP2C11 protein] (PMID 18079364)
- the compound results in decreased activity of and results in decreased expression of CYP2C11 protein (PMID 18079364)
- the compound results in decreased activity of and results in decreased expression of CYP2E1 protein (PMID 18079364)
- gadolinium chloride inhibits the reaction [the compound results in decreased activity of and results in decreased expression of CYP3A2 protein] (PMID 18079364)
- nimesulide inhibits the reaction [the compound results in decreased activity of and results in decreased expression of CYP3A2 protein] (PMID 18079364)
- Polymyxin B inhibits the reaction [the compound results in decreased activity of and results in decreased expression of CYP3A2 protein] (PMID 18079364)
- the compound results in decreased activity of and results in decreased expression of CYP3A2 protein (PMID 18079364)
- [the compound co-treated with Ethanol] results in increased expression of GCLC mRNA (PMID 10830784)
- Sulfur Dioxide inhibits the reaction [the compound results in decreased expression of GOT1 mRNA] (PMID 30503585)
- Sulfur Dioxide inhibits the reaction [the compound results in decreased expression of GOT2 mRNA] (PMID 30503585)
- geraniol inhibits the reaction [the compound results in increased expression of GSK3B protein] (PMID 26165751)
- Sulfasalazine inhibits the reaction [the compound results in increased expression of GSK3B protein] (PMID 26165751)
- 4-methylesculetin inhibits the reaction [the compound results in decreased activity of GSR protein] (PMID 31669340)
- 4-methylesculetin inhibits the reaction [the compound results in decreased expression of GSR mRNA] (PMID 31669340)
- dapagliflozin inhibits the reaction [the compound results in increased expression of HMGB1 protein] (PMID 33412153)
- Mesalamine inhibits the reaction [the compound results in increased expression of HMGB1 protein] (PMID 33412153)
- dapagliflozin inhibits the reaction [the compound results in decreased expression of HMOX1 protein] (PMID 33412153)
- Heme promotes the reaction [the compound results in increased expression of and results in increased activity of HMOX1 protein] (PMID 17292349)
- Mesalamine inhibits the reaction [the compound results in decreased expression of HMOX1 protein] (PMID 33412153)
- Sulfur Dioxide inhibits the reaction [the compound results in increased expression of HMOX1 protein] (PMID 30503585)
- the compound results in increased expression of and results in increased activity of HMOX1 protein (PMID 17292349)
- zinc protoporphyrin inhibits the reaction [the compound results in increased activity of HMOX1 protein] (PMID 17292349)
- Sulfur Dioxide inhibits the reaction [the compound results in increased expression of HSPA5 protein] (PMID 30503585)
- cinnamaldehyde inhibits the reaction [the compound results in increased expression of ICAM1 protein] (PMID 33522063)
- geraniol inhibits the reaction [the compound results in increased expression of ICAM1 protein] (PMID 26165751)
- hesperetin inhibits the reaction [the compound results in increased expression of ICAM1 protein] (PMID 33522063)
- Hydroxamic Acids analog promotes the reaction [the compound results in increased expression of ICAM1 mRNA] (PMID 30503585)
- Methylene Blue inhibits the reaction [the compound results in increased expression of ICAM1 protein] (PMID 31428839)
- Resveratrol inhibits the reaction [the compound results in increased expression of ICAM1 protein] (PMID 22029500)
- Sulfasalazine inhibits the reaction [the compound results in increased expression of ICAM1 protein] (PMID 26165751, 31428839)
- Sulfur Dioxide inhibits the reaction [the compound results in increased expression of ICAM1 mRNA] (PMID 30503585)
- [Topiramate co-treated with the compound] results in decreased expression of IFI30 mRNA (PMID 21849664)
- bergenin inhibits the reaction [the compound results in increased expression of IFNG protein] (PMID 30365937)
- Curcumin inhibits the reaction [the compound results in increased expression of IFNG mRNA] (PMID 16782535, 16867261)
- Curcumin inhibits the reaction [the compound results in increased expression of IFNG protein] (PMID 16867261)
- Dexamethasone inhibits the reaction [the compound results in increased expression of IFNG mRNA] (PMID 16782535, 16867261)
- Dexamethasone inhibits the reaction [the compound results in increased expression of IFNG protein] (PMID 16867261)
- bergenin inhibits the reaction [the compound results in increased expression of IL10 protein] (PMID 30365937)
- Curcumin inhibits the reaction [the compound results in decreased expression of IL10 mRNA] (PMID 15604057, 16867261)
- dapagliflozin inhibits the reaction [the compound results in decreased expression of IL10 protein] (PMID 33412153)
- [iberogast analog co-treated with the compound] results in increased expression of IL10 mRNA (PMID 19196500)
- [iberogast co-treated with the compound] results in increased expression of IL10 mRNA (PMID 19196500)
- Isatin inhibits the reaction [the compound results in decreased expression of IL10] (PMID 24316276)
- Mesalamine inhibits the reaction [the compound results in decreased expression of IL10 protein] (PMID 33412153)
- oxymatrine inhibits the reaction [the compound results in increased expression of IL10 mRNA] (PMID 35290143)
- oxymatrine inhibits the reaction [the compound results in increased expression of IL10 protein] (PMID 35290143)
- Sulfasalazine inhibits the reaction [the compound results in decreased expression of IL10 mRNA] (PMID 15604057, 25727887)
- Sulfasalazine inhibits the reaction [the compound results in decreased expression of IL10 protein] (PMID 25727887)
- Sulfasalazine inhibits the reaction [the compound results in increased expression of IL10 mRNA] (PMID 35290143)
- Sulfasalazine inhibits the reaction [the compound results in increased expression of IL10 protein] (PMID 35290143)
- Telmisartan inhibits the reaction [the compound results in increased expression of IL10 protein] (PMID 24831514)
- Curcumin inhibits the reaction [the compound results in increased expression of IL12B mRNA] (PMID 16867261)
- Dexamethasone inhibits the reaction [the compound results in increased expression of IL12B mRNA] (PMID 16867261)
- Methylene Blue inhibits the reaction [the compound results in increased expression of IL17A protein] (PMID 31428839)
- Sulfasalazine inhibits the reaction [the compound results in increased expression of IL17A protein] (PMID 31428839)
- bergenin inhibits the reaction [the compound results in increased expression of IL18 protein] (PMID 30365937)
- 4-methylesculetin inhibits the reaction [the compound results in increased expression of IL1B protein] (PMID 22119283)
- Active Hexose Correlated Compound inhibits the reaction [the compound results in increased expression of IL1B mRNA] (PMID 17449585)
- Alendronate inhibits the reaction [the compound results in increased expression of IL1B mRNA] (PMID 17375077)
- [allicin co-treated with Mesalamine] inhibits the reaction [the compound results in increased expression of IL1B mRNA] (PMID 25729217)
- [allicin co-treated with Mesalamine] inhibits the reaction [the compound results in increased expression of IL1B protein] (PMID 25729217)
- [allicin co-treated with Sulfasalazine] inhibits the reaction [the compound results in increased expression of IL1B mRNA] (PMID 25729217)
- [allicin co-treated with Sulfasalazine] inhibits the reaction [the compound results in increased expression of IL1B protein] (PMID 25729217)
- allicin inhibits the reaction [the compound results in increased expression of IL1B mRNA] (PMID 25729217)
- allicin inhibits the reaction [the compound results in increased expression of IL1B protein] (PMID 25729217)
- Ampicillin inhibits the reaction [Aspirin promotes the reaction [the compound results in increased expression of IL1B mRNA]] (PMID 21893697)
- Ampicillin inhibits the reaction [Aspirin promotes the reaction [the compound results in increased expression of IL1B protein]] (PMID 21893697)
- Ampicillin inhibits the reaction [Celecoxib promotes the reaction [the compound results in increased expression of IL1B mRNA]] (PMID 21893697)
- Ampicillin inhibits the reaction [Celecoxib promotes the reaction [the compound results in increased expression of IL1B protein]] (PMID 21893697)
- Aspirin promotes the reaction [the compound results in increased expression of IL1B mRNA] (PMID 21893697)
- Aspirin promotes the reaction [the compound results in increased expression of IL1B protein] (PMID 21893697, 22039321)
- bergenin inhibits the reaction [the compound results in increased expression of IL1B protein] (PMID 30365937)
- Celecoxib promotes the reaction [the compound results in increased expression of IL1B mRNA] (PMID 21893697)
- Celecoxib promotes the reaction [the compound results in increased expression of IL1B protein] (PMID 21893697)
- Curcumin inhibits the reaction [the compound results in increased expression of IL1B mRNA] (PMID 15604057, 15793857, 16782535)
- Dexamethasone inhibits the reaction [the compound results in increased expression of IL1B mRNA] (PMID 16782535, 16867261)
- Dinoprostone analog inhibits the reaction [the compound results in increased expression of IL1B protein] (PMID 22039321)
- geraniol inhibits the reaction [the compound results in increased expression of IL1B protein] (PMID 26165751)
- [Inosine Monophosphate co-treated with potassium oxonate] inhibits the reaction [the compound results in increased expression of IL1B protein] (PMID 20868668)
- Inosine Monophosphate inhibits the reaction [the compound results in increased expression of IL1B protein] (PMID 20868668)
- kappa-casein glycomacropeptide inhibits the reaction [the compound results in increased expression of IL1B mRNA] (PMID 15867298)
- Mesalamine inhibits the reaction [the compound results in increased expression of IL1B mRNA] (PMID 25729217)
- Mesalamine inhibits the reaction [the compound results in increased expression of IL1B protein] (PMID 25729217)
- nitroaspirin inhibits the reaction [the compound results in increased expression of IL1B mRNA] (PMID 22039321)
- oxymatrine inhibits the reaction [the compound results in increased expression of IL1B mRNA] (PMID 35290143)
- oxymatrine inhibits the reaction [the compound results in increased expression of IL1B protein] (PMID 35290143)
- potassium oxonate inhibits the reaction [the compound results in increased expression of IL1B protein] (PMID 20868668)
- Prednisolone inhibits the reaction [the compound results in increased expression of IL1B protein] (PMID 22119283)
- SC 560 promotes the reaction [the compound results in increased expression of IL1B protein] (PMID 22039321)
- SCH 442416 inhibits the reaction [Inosine Monophosphate inhibits the reaction [the compound results in increased expression of IL1B protein]] (PMID 20868668)
- Sulfasalazine inhibits the reaction [the compound results in increased expression of IL1B mRNA] (PMID 15604057, 15793857, 15867298)
- Sulfasalazine inhibits the reaction [the compound results in increased expression of IL1B protein] (PMID 22119283, 25727887, 25729217)
- Sulfur Dioxide inhibits the reaction [the compound results in increased expression of IL1B mRNA] (PMID 30503585)
- Sulfur Dioxide inhibits the reaction [the compound results in increased expression of IL1B protein] (PMID 30503585)
- Active Hexose Correlated Compound inhibits the reaction [the compound results in increased expression of IL1R1 mRNA] (PMID 17449585)
- Sulfasalazine inhibits the reaction [the compound results in increased expression of IL1R1 mRNA] (PMID 17449585)
- Alendronate inhibits the reaction [the compound results in increased expression of IL1RN mRNA] (PMID 17375077)
- kappa-casein glycomacropeptide inhibits the reaction [the compound results in increased expression of IL1RN mRNA] (PMID 15867298)
- Sulfasalazine inhibits the reaction [the compound results in increased expression of IL1RN mRNA] (PMID 15867298)
- [allicin co-treated with Mesalamine] inhibits the reaction [the compound results in decreased secretion of IL4 protein] (PMID 25729217)
- Curcumin inhibits the reaction [the compound results in decreased expression of IL4 mRNA] (PMID 16782535, 16867261)
- Curcumin inhibits the reaction [the compound results in decreased expression of IL4 protein] (PMID 16867261)
- Dexamethasone inhibits the reaction [the compound results in decreased expression of IL4 mRNA] (PMID 16867261)

Compound: Trinitrobenzenesulfonic Acid (MeSH D014302)
